Data on one enzyme class from the literature (BRENDA)
Natural substrates and products in Marchantia polymorpha: (2E,6E)-farnesyl diphosphate + H2O -> 5-hydroxy-alpha-gurjunene + diphosphate (preferred substrate is all-trans farnesyl diphosphate) [Kumar 2016]

Enzyme: EC 4.2.3.184: 5-hydroxy-alpha-gurjunene synthase.
Protein in Marchantia polymorpha: MTPSL4 (A0A1L5YKS7) [Kumar 2016]
Names used in Marchantia polymorpha: MTPSL4 [Kumar 2016]

References:
[Kumar 2016] Kumar, S.; Kempinski, C.; Zhuang, X.; Norris, A.; Mafu, S.; Zi, J.; Bell, S.; Nybo, S.; Kinison, S.; Jiang, Z.; Goklany, S.; Linscott, K.; Chen, X.; Jia, Q.; Brown, S.; Bowman, J.; Babbitt, P.; Peters, R.; Chen, F.; Chappell, J. Molecular diversity of terpene synthases in the liverwort Marchantia polymorpha (2016), Plant Cell, 28, 2632-2650 .